Automatic matches of the figure's words to Homo sapiens gene names (unchecked): SHH, PTCH1, GLI1, SMO, NOG, SMAD5, SMAD1, SMAD4, NODAL, SIX3, FGFR1

Caption: Signalling pathways involved in holoprosencephaly. (a) SHH signaling pathway. (b) BMP antagonists TSG/CHD/NOG suppress the activation of BMP downstream effectors. (c) Nodal signaling leads to the phosphorylation of smad2/3, which translocates to the nucleus, where it is thought to interact with ZIC2 and regulate SHH expression. (d) FGF signaling maintains SHH expression. Abbreviations: SHH, Sonic hedgehog; GLI1-3, glioma-associated oncogene homolog; PTCH1, Patched1; SMO, Smoothened; SUFU, Suppressor of fused homolog; KIF7, Kinesin family member 7; TSG, Twisted gastrulation; CHD, Chordin; NOG, Noggin; BMP, Bone morphogenic protein; P, Phosphate; SMAD, Mothers against decapentaplegic homolog; NODAL, Nodal growth differentiation factor; ZIC2, Zinc finger protein 2; SIX3, SIX homeobox 3; FGF/FGFR1, Fibroblast growth factor/receptor 1.
Paper: Brain Organization and Human Diseases. Tamar Sapir, et al. Cells. 2022 May;11(10):1642. PMC9139716, F3
Pathway figure: Brain Organization and Human Diseases
